Reaction: Transferrin[Fe(II)]2:NAD+ oxidoreductase
KEGG reaction R04123

Equation
Transferrin[Fe(II)]2 + NAD+ + H+ <=> Transferrin[Fe(III)]2 + NADH

Compounds
  NAD+ (C00003, C21H28N7O14P2)
  NADH (C00004, C21H29N7O14P2)
  H+ (C00080, H)
  Transferrin[Fe(II)]2 (C03029)
  Transferrin[Fe(III)]2 (C03179)

Substrate-product pairs
  NAD+ / NADH (RC00001)

Pathways
  Porphyrin metabolism (map00860)

Enzymes
  diferric-transferrin reductase (EC 1.16.1.2)

Comment
  subsequently R04124 (releasing iron(2+))

Cross-references
  RHEA: 13844

References
  Thorstensen K and Romslo I. The role of transferrin in the mechanism of cellular iron uptake. Biochem J 271:1-9 (1990) PMID:2222403
